D-ribose degradation in Natranaerobius thermophilus (strain ATCC BAA-1301 / DSM 18059 / JW/NM-WN-LF)

Class: Carbohydrate metabolism

Sub-pathway: D-ribose 5-phosphate from beta-D-ribopyranose
Step 1 of 2: D-ribose pyranase, gene rbsD (Nther_2688), UniProt B2A2D7, EC 5.4.99.62
  beta-D-ribopyranose = beta-D-ribofuranose [RHEA:25432]
  Location: Cytoplasm
  Evidence for the pathway: by sequence model
